A pathway in Homo sapiens.

Steps of the pathway (the order is not curated; it follows the arrows of the diagram):
1. Heteromeric G-protein leads to IP3 (dashed line)
2. IP3 leads to [Phosphatidylinositol signaling system] (dashed line)
3. IP3 leads to Ca²⁺
4. Ca²⁺ leads to (RASGRP4, RASGRP1, RASGRF2, RASGRP2, RASGRP3, RASGRF1)
5. Ca²⁺ leads to (PPP3CB, PPP3CC, PPP3R2, PPP3CA, PPP3R1) (dashed line)
6. (RASGRP4, RASGRP1, RASGRF2, RASGRP2, RASGRP3, RASGRF1) leads to (RRAS {P}, HRAS {P}, RRAS2 {P}, MRAS {P}, NRAS {P}, KRAS {P})
7. (RRAS {P}, HRAS {P}, RRAS2 {P}, MRAS {P}, NRAS {P}, KRAS {P}) leads to ARAF:BRAF:RAF1 {P at Thr491, P at Ser338} complex
8. ARAF:BRAF:RAF1 {P at Thr491, P at Ser338} complex leads to (MAP2K1 {P at Ser222, P at Ser218}, MAP2K2 {P at Ser226, P at Ser222})
9. (MAP2K1 {P at Ser222, P at Ser218}, MAP2K2 {P at Ser226, P at Ser222}) leads to (MAPK1 {P at Thr185, P at Tyr187}, MAPK3 {P at Thr202, P at Tyr204})
10. (MAPK1 {P at Thr185, P at Tyr187}, MAPK3 {P at Thr202, P at Tyr204}) leads to MAPT {P}
11. (MAPK1 {P at Thr185, P at Tyr187}, MAPK3 {P at Thr202, P at Tyr204}) leads to (PLA2G4D {P}, PLA2G4C {P}, PLA2G4A {P}, PLA2G4F {P}, PLA2G4B {P}, PLA2G4E {P})
12. (MAPK1 {P at Thr185, P at Tyr187}, MAPK3 {P at Thr202, P at Tyr204}) leads to (RPS6KA3 {P}, MKNK1 {P}, MKNK2 {P})
13. (MAPK1 {P at Thr185, P at Tyr187}, MAPK3 {P at Thr202, P at Tyr204}) leads to ELK4 {P}
14. ELK4 {P} -- SRF
15. SRF -> FOS (transcription/translation)
16. FOS -> Proliferation, differentiation (transcription/translation)
17. (PPP3CB, PPP3CC, PPP3R2, PPP3CA, PPP3R1) leads to NFATC1 {P}
18. cAMP leads to PRKACA:PRKACB:PRKACG complex
19. cAMP leads to RAPGEF2
20. RAPGEF2 leads to (RRAS {P}, HRAS {P}, RRAS2 {P}, MRAS {P}, NRAS {P}, KRAS {P})
21. Ca²⁺ leads to Ca²⁺ (catalysed by Calcium channels)
22. DAG leads to (PRKCD, PRKCG, PRKCA)
23. (PRKCD, PRKCG, PRKCA) leads to ARAF:BRAF:RAF1 {P at Thr491, P at Ser338} complex
24. (PRKCD, PRKCG, PRKCA) leads to (RRAS {P}, HRAS {P}, RRAS2 {P}, MRAS {P}, NRAS {P}, KRAS {P})
25. PRKACA leads to (RAP1A {P}, RAP1B {P at Ser179})
26. (RAP1A {P}, RAP1B {P at Ser179}) leads to BRAF
27. BDNF binds (NTRK1, NTRK2)
28. (NTRK1, NTRK2) -- GRB2
29. GRB2 leads to (RRAS {P}, HRAS {P}, RRAS2 {P}, MRAS {P}, NRAS {P}, KRAS {P}) (catalysed by (SOS2, SOS1))
30. MKNK1 {P} leads to ATF4 {P}
31. EGF binds EGFR
32. EGFR -- GRB2
33. ELK1 {P at Ser389, P at Ser383, P at Ser324} -- SRF
34. Fibroblast growth factors binds (FGFR1, FGFR2, FGFR3, FGFR4)
35. (FGFR1, FGFR2, FGFR3, FGFR4) -- GRB2
36. PTP (PTPN7, PTPRR, PTPN5, DUSP3) inhibits JNK (MAPK9 {P}, MAPK10 {P}, MAPK8 {P})
37. PTP (PTPN7, PTPRR, PTPN5, DUSP3) inhibits p38 (MAPK14 {P}, MAPK12 {P}, MAPK13 {P}, MAPK11 {P})
38. JNK (MAPK9 {P}, MAPK10 {P}, MAPK8 {P}) inhibits NFATC1 {P}
39. JNK (MAPK9 {P}, MAPK10 {P}, MAPK8 {P}) leads to JUN {P at Ser73, P at Ser63}:JUND {P} complex
40. JNK (MAPK9 {P}, MAPK10 {P}, MAPK8 {P}) leads to (ATF2 {P}, ELK1 {P}, TP53 {P})
41. JUN {P at Ser73, P at Ser63}:JUND {P} complex -> Proliferation, differentiation, inflammation ([Apoptosis]) (transcription/translation)
42. p38 (MAPK14 {P}, MAPK12 {P}, MAPK13 {P}, MAPK11 {P}) leads to (ATF2 {P}, ELK1 {P}, TP53 {P})
43. p38 (MAPK14 {P}, MAPK12 {P}, MAPK13 {P}, MAPK11 {P}) leads to (MEF2C {P}, MAX {P}, ELK4 {P}, DDIT3 {P})
44. p38 (MAPK14 {P}, MAPK12 {P}, MAPK13 {P}, MAPK11 {P}) leads to RPS6KA5 {P}
45. (MEF2C {P}, MAX {P}, ELK4 {P}, DDIT3 {P}) -> Proliferation, differentiation, inflammation ([Apoptosis]) (transcription/translation)
46. PTPRR inhibits (MAPK1 {P at Thr185, P at Tyr187}, MAPK3 {P at Thr202, P at Tyr204})
47. (NF1, RASA1) inhibits (RRAS {P}, HRAS {P}, RRAS2 {P}, MRAS {P}, NRAS {P}, KRAS {P})
48. (PDGFB, PDGFA) binds PDGFRB
49. PDGFRB -- GRB2
50. MKP (DUSP1, DUSP10, DUSP4, DUSP8, DUSP7, DUSP9, DUSP2, DUSP16, DUSP6) inhibits (MAPK1 {P at Thr185, P at Tyr187}, MAPK3 {P at Thr202, P at Tyr204})
51. MKP (DUSP1, DUSP10, DUSP4, DUSP8, DUSP7, DUSP9, DUSP2, DUSP16, DUSP6) inhibits MAPK13 {P}
52. (GNA12, GNG12) leads to RASA2
53. RASA2 inhibits (RRAS {P}, HRAS {P}, RRAS2 {P}, MRAS {P}, NRAS {P}, KRAS {P})
54. MAP3K8 leads to (MAP2K1 {P at Ser222, P at Ser218}, MAP2K2 {P at Ser226, P at Ser222})
55. LRRK2 stimulates MAP2K4 {P} (PMID 22539006)
56. MAP2K4 {P} leads to JNK (MAPK9 {P}, MAPK10 {P}, MAPK8 {P})
57. MAP4K3 leads to MAP3K1 {P}
58. MAP3K1 {P} leads to MAP2K4 {P}
59. MAP4K4 leads to MAP3K1 {P}
60. MAP4K1 leads to MAP3K11 {P}
61. MAP3K11 {P} leads to MAP2K7 {P}
62. MAP2K7 {P} leads to JNK (MAPK9 {P}, MAPK10 {P}, MAPK8 {P})
63. (RAC2, RAC1, CDC42, RAC3) leads to MAP3K1 {P}
64. (RAC2, RAC1, CDC42, RAC3) leads to (PAK2, PAK1)
65. PAK1 leads to MAP3K2 {P}
66. (HSPA8, HSPA6, HSPA1A, HSPA1B, HSPA1L, HSPA2) inhibits JNK (MAPK9 {P}, MAPK10 {P}, MAPK8 {P})
67. TP53 {P} leads to [p53 signaling pathway]
68. (AKT3, AKT2, AKT1) inhibits MAP2K4 {P}
69. (AKT3, AKT2, AKT1) inhibits MAP3K5 {P}
70. MAP3K5 {P} leads to (MAP2K3 {P}, MAP2K6 {P})
71. (MAP2K3 {P}, MAP2K6 {P}) leads to MAPK12 {P}
72. PPM1A inhibits MAP2K7 {P}
73. PPM1A inhibits (MAP2K3 {P}, MAP2K6 {P})
74. TNF binds TNFRSF1A
75. (IL1A, IL1B) binds IL1R2
76. (IL1R1, IL1R2) leads to CASP3
77. (IL1R1, IL1R2) leads to TRAF2
78. (IL1R1, IL1R2) leads to TAB1 (dashed line)
79. (IL1R1, IL1R2) leads to TRAF6 (dashed line)
80. CASP3 leads to MAP3K1 {P}
81. CASP3 leads to (PAK2, PAK1)
82. CASP3 leads to (STK4, STK3)
83. TRAF2 leads to MAP3K1 {P}
84. TRAF2 leads to MAP4K2
85. TRAF2 leads to MAP3K5 {P}
86. TAB1 leads to MAP3K7 {P}
87. MAP3K7 {P} leads to (IKBKG, IKBKB {P at Ser181, P at Ser177}, MAP3K14, CHUK {P at Thr23})
88. MAP3K7 {P} leads to NLK {P}
89. (IKBKG, IKBKB {P at Ser181, P at Ser177}, MAP3K14, CHUK {P at Thr23}) leads to (NFKB1, NFKB2, RELA, RELB) (dashed line)
90. (NFKB1, NFKB2, RELA, RELB) leads to Proliferation, inflammation, anti-apoptosis (dashed line)
91. NLK {P} leads to [Wnt signaling pathway] (dashed line)
92. TRAF6 -- TAB2
93. TRAF6 -- ECSIT
94. TAB2 leads to MAP3K7 {P}
95. FASLG binds FAS
96. FAS leads to DAXX
97. DAXX leads to MAP3K5 {P}
98. (PPP5C, PPP5D1 (PPP5D1P)) inhibits MAP3K5 {P}
99. (TGFB1, TGFB2, TGFB3) binds (TGFBR1, TGFBR2)
100. (TGFBR1, TGFBR2) leads to DAXX
101. (MAPKAPK2 {P}, CDC25B {P}, MAPKAPK5 {P}, RPS6KA5 {P}, RPS6KA4 {P}, MAPKAPK3 {P}) leads to HSPB1 {P}
102. (MAPKAPK2 {P}, CDC25B {P}, MAPKAPK5 {P}, RPS6KA5 {P}, RPS6KA4 {P}, MAPKAPK3 {P}) leads to ATF4 {P}
103. LPS binds CD14
104. CD14 leads to TAB1 (dashed line)
105. PPM1B inhibits MAP3K7 {P}
106. DNA damage leads to GADD45A (dashed line)
107. GADD45A leads to MAP3K4 (PMID 17726008)
108. Serum, EGF, reactive oxygen species. or Srk tyrokinase downstream leads to MAP2K5 (dashed line)
109. MAP2K5 leads to MAPK7 {P}
110. MAPK7 {P} leads to NR4A1 {P}
111. NR4A1 {P} -> Proliferation, differentiation (transcription/translation)

Also drawn, without a connecting line: (CRK, CRKL); (ARRB2, ARRB1); STMN1 {P}; FGF8; FGF4; FGF20; FGF9; FGF1; FGF21; FGF10; FGF2; FGF22; FGF11; FGF3; FGF23; NGF; FGF12; FGF18; FGF13; FGF5; FGF17; NTF3; FGF14; FGF6; FGF16; NTF4; MP1 (LAMTOR3); FGF7; FGF19; MAPK8IP3; MAP3K13; MAP3K12; ZAK (MAP3K20); MAP3K6

Gene products (246): TRAF6, MEF2C, SRF, RPS6KA3, MAP2K3, ELK4, RAP1A, CRK, IL1A, PDGFB, AKT3, ECSIT, MAP3K13, RASGRP4, MAP3K7, MAPK9, GRB2, MKNK1, DUSP1, STMN1, ELK1, EGFR, PPP3CB, PPP3CC, MAP4K1, NFATC1, ARRB2, MAPT, RASGRP1, RAP1B, CD14, IKBKG, BDNF, DAXX, MAPK10, TNF, ARAF, STK4, MAPK14, IKBKB, ARRB1, LRRK2, CASP3, FLNA, PRKACA, MAPKAPK2, TNFRSF1A, MAP3K14, HSPB1, MAP3K20, GNA12, TGFB1, MAP3K1, MAP3K2, MAX, DUSP10, RASGRF2, MAP4K4, PDGFRB, TAB1, MAP3K4, GADD45A, MAP2K5, CDC25B, IL1R1, RAC2, PRKCD, PPP5C, MAP2K1, RAC1, PTPN7, IL1R2, TAB2, TGFBR1, MAPK1, PTPRR, PTPN5, PLA2G4D, BRAF, NTRK1, ATF2, MAP2K4, FOS, PRKCG, MYC, SOS2, TGFB2, MAPK7, DUSP4, CACNG3, HSPA8, MAPK12, MAPK8IP1, PPM1A, IL1B, TRAF2, MAPK13, TAOK1, MAP2K6, DUSP8, AKT2, MAPKAPK5, RASA2, DUSP7, PPP3R2, FGFR1, TGFB3, PPP3CA, EGF, DDIT3, MAP3K6, MAP3K8, NGF, CRKL, TAOK2, MAPK3, MAPK8, NR4A1, PRKCA, ATF4, NTF4, PDGFA, NTRK2, FASLG, PPM1B, FGFR2, CDC42, FGFR3, LAMTOR3, FGFR4, JUN, SOS1, JUND, RRAS, HRAS, RPS6KA5, MAP3K12, TP53, RRAS2, NFKB1, GNG12, PLA2G4C, NF1, RASGRP2, AKT1, RASGRP3, RASA1, RASGRF1, HSPA6, NTF3, RAPGEF2, PRKACB, HSPA1A, PRKACG, STK3, DUSP3, MAP4K3, CHUK, TGFBR2, NFKB2, MAP4K2, RELA, MAP2K7, RELB, PPP3R1, DUSP9, NLK, DUSP2, DUSP16, FAS, MKNK2, PLA2G4A, NFATC3, MAP3K5, MAP3K11, TAOK3, DUSP6, MAP2K2, PPP5D1P, MAPK11, RPS6KA4, MAPKAPK3, RAC3, MAPK8IP2, MAPK8IP3, FLNB, FLNC, HSPA1B, HSPA1L, HSPA2, MRAS, NRAS, KRAS, RAF1, PLA2G4F, PLA2G4B, PLA2G4E, CACNG2, CACNG5, CACNG4, CACNA2D3, CACNG8, CACNG7, CACNG6, CACNA1A, CACNA1B, CACNA1C-IT2, CACNA1D, CACNA1E, CACNA1F, CACNA1S, CACNA2D1, CACNB1, CACNB2, CACNB3, CACNB4, CACNG1, CACNA1I, CACNA1H, CACNA1G, CACNA2D2, CACNA2D4, FGF4, FGF1, FGF2, FGF3, FGF5, FGF6, FGF7, FGF8, FGF9, FGF10, FGF11, FGF12, FGF13, FGF14, FGF20, FGF21, FGF22, FGF23, FGF18, FGF17, FGF16, FGF19, PAK2, PAK1

Small molecules: LPS (CHEBI:16412), IP3 (CHEBI:16595), Ca²⁺ (HMDB0000464), cAMP (HMDB0000058), DAG (CHEBI:18035)

Pathway name: MAPK signaling
Organism: Homo sapiens. WikiPathways WP382.
Classified as: mitogen activated protein kinase signaling pathway

The mitogen-activated protein kinase (MAPK) cascade is a highly conserved module that is involved in various cellular functions, including cell proliferation, differentiation and migration. Mammals express at least four distinctly regulated groups of MAPKs, extracellular signal-related kinases (ERK)-1/2, Jun amino-terminal kinases (JNK1/2/3), p38 proteins (p38alpha/beta/gamma/delta) and ERK5, that are activated by specific MAPKKs: MEK1/2 for ERK1/2, MKK3/6 for the p38, MKK4/7 (JNKK1/2) for the JNKs, and MEK5 for ERK5. Each MAPKK, however, can be activated by more than one MAPKKK, increasing the complexity and diversity of MAPK signalling. Presumably each MAPKKK confers responsiveness to distinct stimuli. For example, activation of ERK1/2 by growth factors depends on the MAPKKK c-Raf, but other MAPKKKs may activate ERK1/2 in response to pro-inflammatory stimuli.

Description reference: KEGG.

Proteins on this pathway have targeted assays available via the CPTAC Assay Portal.

Protein phosphorylation sites were added based on information from PhosphoSitePlus (R), www.phosphosite.org.

Linked pathways: Wnt signaling pathway; Apoptosis; Cell cycle; p53 signaling pathway; Phosphatidylinositol signaling system
Diagram labels: Fibroblast growth factors; Classical MAP kinase pathway; Scaffold; JNK & p38 MAP kinase pathway; ERK5 pathway
References:
- Abell AN et al. (2007) MEKK4 stimulation of p38 and JNK activity is negatively regulated by GSK3beta. J Biol Chem. PMID 17726008
- Tanoue T et al. (2002) Docking interactions in the mitogen-activated protein kinase cascades. Pharmacol Ther. PMID 12191611
- Chen CY et al. (2012) (G2019S) LRRK2 activates MKK4-JNK pathway and causes degeneration of SN dopaminergic neurons in a transgenic mouse model of PD. Cell Death Differ. PMID 22539006
- Huang EJ et al. (2003) Trk receptors: roles in neuronal signal transduction. Annu Rev Biochem. PMID 12676795
- Cho H et al. (2003) Silica induces nuclear factor-kappaB activation through TAK1 and NIK in Rat2 cell line. Toxicol Lett. PMID 12849693
- Chen Z et al. (2001) MAP kinases. Chem Rev. PMID 11749383
- Takeda K et al. (2002) Neuronal p38 MAPK signalling: an emerging regulator of cell fate and function in the nervous system. Genes Cells. PMID 12390245
- Yang SH et al. (2003) Transcriptional regulation by the MAP kinase signaling cascades. Gene. PMID 14597384
- Zhu X et al. (2002) The role of mitogen-activated protein kinase pathways in Alzheimer's disease. Neurosignals. PMID 12566928
- Harper SJ et al. (2001) Signalling for survival and death in neurones: the role of stress-activated kinases, JNK and p38. Cell Signal. PMID 11369511
- Dent P et al. (2003) MAPK pathways in radiation responses. Oncogene. PMID 12947395